Pathway figure: Signaling pathway initiated by Edn1-induced Ednra signaling
Paper: Understanding the Basis of Auriculocondylar Syndrome: Insights From Human and Mouse Genetic Studies. David E. Clouthier, et al. Am J Med Genet C Semin Med Genet. ;0(4):306-317. PMC4038158, F3
Text mining of the figure suggests these Homo sapiens genes: NOTCH2, EDNRA, HEY1, WNT5A, GREM2, GNA13, GNA11, GNAQ, PLCB4, PLCB3, MEF2C, DLX6, EPHA2, EDN1, HAND2, HAND1, GSC

Caption: Signaling pathway initiated by Edn1-induced Ednra signaling. A. A schematized depiction of the first pharyngeal arch, with dorsal (proximal), intermediate and ventral (distal) aspects of the arch labeled on the left. Edn1 from the overlying ectoderm binds to the Ednra on the underlying neural crest-derived mesenchyme, initiating a signaling cascade that includes both positive and negative components. Part of this pathway includes additional activation potential for Bmp signaling in the ventral arch and repression of this activity by Grem2, found in the dorsal arch. Each of the listed signaling or transcription factors is color coded to depict the species from which genetic evidence was obtained to support its function. B. The putative intracellular signaling pathway induced by Ednra. PLCB4 is activated downstream of Gnaq/Gna11 to induce gene expression. Also shown is GNAI3, though its actual function downstream of EDNRA is not clear.
